FatR regulon
Bacillus amyloliquefaciens FZB42, RegPrecise 3

Biological process: Toxic fatty acid stress response
Effector: Oleate; Gamma-linolenic acid; Linoleate; Phytanate
Regulator family: TetR
Regulator locus tag: RBAM_024270
Regulog: FatR - Bacillales
Regulator type: Transcription factor
Regulation mode: repressor
Size: 2 genes in 1 operons
Method: comparative genomics reconstruction; positions are relative to the first gene's start codon

Regulated operons:
Operon fatR-cypB
  Site: GGAATGAATATTCATTCC at -3 (score 7)
  fatR (RBAM_024270): Transcriptional regulator for cytochrome P450 102A3, TetR family
  cypB (RBAM_024260): Cytochrome P450 CYP102A3
